Pathway figure: Dietary phytochemicals targeting Wnt, TGFB, JAK/STAT, NOTCH, PI3K, and TNFA signaling pathways involved in EMT transitions
Paper: Targeting epithelial-mesenchymal transition signaling pathways with Dietary Phytocompounds and repurposed drug combinations for overcoming drug resistance in various cancers. A.N.K.V. Sravani, et al. Heliyon. 2025 Feb 15;11(3). PMC11830326, F5
Text mining of the figure suggests these Homo sapiens genes: TNF, PDK1, MTOR, GATA3, SMAD2, SMAD3, NANOG

Caption: Dietary phytochemicals targeting Wnt, TGF-β, JAK/STAT, NOTCH, PI3K, and TNF-α signaling pathways involved in EMT transitions. Curcumin and black pepper inhibit the WNT-β catenin pathway, Ginger and its compounds inhibit TGF-β, TNF-α, and JAK/STAT pathway, and the PI3 K pathway was inhibited by clove and Fennel
